Reaction: S-Adenosyl-L-methionine + Phosphatidyl-N-methylethanolamine <-> S-Adenosyl-L-homocysteine + Phosphatidyl-N-dimethylethanolamine (SABIO-RK)

Caenorhabditis elegans: phosphoethanolamine N-methyltransferase (EC 2.1.1.103), pmt-2 (Q22993). Source: Defining the role of phosphomethylethanolamine N-methyltransferase from Caenorhabditis elegans in phosphocholine biosynthesis by biochemical and kinetic analysis (PMID 16681378).
  Phosphatidyl-N-methylethanolamine + S-Adenosyl-L-methionine => Phosphatidyl-N-dimethylethanolamine + S-Adenosyl-L-homocysteine; rate law Michaelis-Menten; recombinant; pH 8, 30 °C; kcat/Km(Phosphatidyl-N-methylethanolamine) 2820 M^-1 s^-1, concentration(S-Adenosyl-L-methionine) 0.0025 M, concentration(unknown compound) 0.005 mg/ml, concentration(Phosphatidyl-N-methylethanolamine) 0.00025 to 0.02 M, Km(Phosphatidyl-N-methylethanolamine) 0.00334 ± 0.00046 M, kcat 9.417 ± 0.45 s^-1
Rattus norvegicus: phosphatidyl-N-methylethanolamine N-methyltransferase (EC 2.1.1.71). Source: Conversion of phosphatidylethanolamine to phosphatidylcholine in rat liver. Partial purification and characterization of the enzymatic activities (PMID 438165).
  S-Adenosyl-L-methionine + Phosphatidyl-N-methylethanolamine => Phosphatidyl-N-dimethylethanolamine + S-Adenosyl-L-homocysteine; tissue liver; pH 9.2, 37 °C; Vmax 1.15e-08 mol s^-1 g^-1, Km(Phosphatidyl-N-methylethanolamine) 8e-05 M, concentration(Phosphatidyl-N-methylethanolamine) 0 to 0.00037 M, concentration(S-Adenosyl-L-methionine) 6.8e-05 M
  S-Adenosyl-L-methionine + Phosphatidyl-N-methylethanolamine => Phosphatidyl-N-dimethylethanolamine + S-Adenosyl-L-homocysteine; tissue liver; pH 9.2, 37 °C; Km(S-Adenosyl-L-methionine) 2.2e-05 M, Vmax 1.15e-08 mol s^-1 g^-1, concentration(Phosphatidyl-N-methylethanolamine) 0.00037 M, concentration(S-Adenosyl-L-methionine) 0 to 6.8e-05 M
  S-Adenosyl-L-methionine + Phosphatidyl-N-methylethanolamine => S-Adenosyl-L-homocysteine + Phosphatidyl-N-dimethylethanolamine; tissue liver; rate law Competitive product inhibition; pH 9.2, 37 °C; concentration(S-Adenosyl-L-methionine) 5e-06 to 4e-05 M, concentration(Phosphatidyl-N-methylethanolamine) 0.00037 M, Ki(S-Adenosyl-L-homocysteine) 4.9e-06 M, concentration(S-Adenosyl-L-homocysteine) 0 to 6e-06 M